Nr3c2
Organism: Mus musculus
Protein name: Mineralocorticoid receptor

Ligands in cell-cell communication lists:
1. Aldo (made or released through Cyp11b2+Cyp11b1): listed by CellChatDB v2; Aldo signalling; non-protein signaling; PMID 28116713
2. Aldosterone: listed by MEBOCOST; metabolite nuclear receptor
3. Cort (made or released through Cyp11b2+Cyp11b1): listed by CellChatDB v2; Cort signalling; non-protein signaling; PMID 28116713
4. Corticosterone: listed by MEBOCOST; metabolite nuclear receptor
5. DOC (made or released through Cyp21a1+Fdxr): listed by CellChatDB v2; Desoxycorticosterone signalling; non-protein signaling
6. Deoxycorticosterone: listed by MEBOCOST; metabolite nuclear receptor